Regulated entity: Dense-core_vesicle_exocytosis
Type: phenotype
Organism: Homo sapiens
Identifier: SIGNOR-PH184

Curated causal relations that act on it:
KIF1A (Kinesin-like protein KIF1A) up-regulates Dense-core_vesicle_exocytosis (phenotype) (indirect).
  Evidence (PMID 30021165; Rattus norvegicus): To better understand how KIF1A-driven dense core vesicle (DCV) transport is regulated, we identified the KIF1A interactome and focused on three binding partners, the calcium binding protein calmodulin (CaM) and two synaptic scaffolding proteins: liprin-α and TANC2. We showed that calcium, acting via CaM, enhances KIF1A binding to DCVs and increases vesicle motility. In contrast, liprin-α and TANC2 are not part of the KIF1A-cargo complex but capture DCVs at dendritic spines

MYO5A (Unconventional myosin-Va) up-regulates Dense-core_vesicle_exocytosis (phenotype) (indirect).
  Evidence (PMID 21077886; Homo sapiens): Myosin Va regulates exocytosis of large dense-core vesicles (LDCVs). interestingly, inhibition of myosin Va potentiates LDCV exocytosis to the same extent as F-actin depolymerization does, suggesting that myosin Va cooperates with the actin cytoskeleton to impede or control LDCV exocytosis

RAB3A (Ras-related protein Rab-3A) up-regulates Dense-core_vesicle_exocytosis (phenotype) (indirect).
  Evidence (PMID 31679900; Homo sapiens): Here, we identify the SEC4 ortholog RAB3 and its neuronal effector, RIM1, as essential molecules for neuropeptide and neurotrophin release from dense-core vesicles (DCVs) in mammalian neurons.

RAB3C (Ras-related protein Rab-3C) up-regulates Dense-core_vesicle_exocytosis (phenotype) (indirect).
  Evidence (PMID 31679900; Homo sapiens): Here, we identify the SEC4 ortholog RAB3 and its neuronal effector, RIM1, as essential molecules for neuropeptide and neurotrophin release from dense-core vesicles (DCVs) in mammalian neurons.